Automatic matches of the figure's words to Homo sapiens gene names (unchecked): CS, MSN, SRC, NOX1
Automatic matches of the figure's words to Mus musculus gene names (unchecked): Cs, Msn, Src, Nox1

Caption: A hypothetical mechanism for the induction of repetitive behavior in QNP-sensitized mice. The acute stimulation of D2 receptors induces sedation mainly through the G-protein-mediated pathway. After repeated stimulation of D2 receptors, NOX1 expression was upregulated in the CS. In QNP-sensitized mice, no apparent repetitive behavior, Src activation, and synaptic facilitation were observed before stimulation of D2 receptors. In contrast, once QNP was injected, activated Src accumulated in a NOX1-dependent manner. Under this condition, β-arrestin-mediated D2 receptor signaling was increased, resulting in the facilitation of excitatory inputs in CS iMSNs. Such signal modification shifted the behavioral response from sedation to repetitive behavior.
Paper: NOX1/NADPH Oxidase Promotes Synaptic Facilitation Induced by Repeated D2 Receptor Stimulation: Involvement in Behavioral Repetition. Nozomi Asaoka, et al. J Neurosci. 2021 Mar 24;41(12):2780-2794. PMC8018731, F11
Pathway figure: NOX1/NADPH Oxidase Promotes Synaptic Facilitation Induced by Repeated D2 Receptor Stimulation: Involvement in Behavioral Repetition
